Cation efflux system protein cusC (cusC, b0572, UniProt P77211)

Organism: Escherichia coli K-12 MG1655
Location: Cell outer membrane; Lipid-anchor (Potential)
General function: Involved in transporter activity
Specific function: Part of a cation efflux system that mediates resistance to copper and silver. In pathogenic strains it allows the bacteria to invade brain microvascular endothelial cells (BMEC) thus allowing it to cross the blood-brain barrier and cause neonatal meningitis

Metabolites:
Copper; Hydrogen ion

Gene Ontology:
Component: cell part; membrane
Function: binding; lipid binding; transporter activity
Process: establishment of localization; transport

References:
PMID 9278503, PMID 10493123, PMID 11283292, PMID 12813074, PMID 16738553, PMID 10225861, PMID 11004187, PMID 8905232, PMID 11399769